Reaction: NAD+ + 4-Hydroxyretinol <-> NADH + H+ + 4-Hydroxyretinal (SABIO-RK)

Homo sapiens: alcohol dehydrogenase (EC 1.1.1.1), ADH1B (P00325). Source: Kinetics of human alcohol dehydrogenase with ring-oxidized retinoids: effect of Tween 80 (PMID 15369820).
  4-Hydroxyretinol + NAD+ => 4-Hydroxyretinal + H+ + NADH; recombinant; pH 7.5, 25 °C; concentration(NAD+) 0.0024 M, concentration(4-Hydroxyretinol) 4e-07 to 4e-05 M, kcat 0.09167 ± 0.008333 s^-1, kcat/Km(4-Hydroxyretinol) 2.333e+04 ± 6167 M^-1 s^-1, Km(4-Hydroxyretinol) 4e-06 ± 1e-06 M
  4-Hydroxyretinol + NAD+ => H+ + NADH + 4-Hydroxyretinal; recombinant; pH 7.5, 25 °C; kcat/Km(4-Hydroxyretinol) 2.533e+05 ± 5.5e+04 M^-1 s^-1, concentration(4-Hydroxyretinol) 1.1e-06 to 0.00011 M, kcat 2.833 ± 0.3333 s^-1, concentration(NAD+) 0.0024 M, Km(4-Hydroxyretinol) 1.1e-05 ± 2e-06 M
Homo sapiens: alcohol dehydrogenase (EC 1.1.1.1), ADH4 (P08319). Source: Kinetics of human alcohol dehydrogenase with ring-oxidized retinoids: effect of Tween 80 (PMID 15369820).
  NAD+ + 4-Hydroxyretinol => H+ + NADH + 4-Hydroxyretinal; recombinant; pH 7.5, 25 °C; Km(4-Hydroxyretinol) 1.5e-05 ± 3e-06 M, concentration(4-Hydroxyretinol) 1.5e-06 to 0.00015 M, kcat/Km(4-Hydroxyretinol) 2.267e+06 ± 5.283e+05 M^-1 s^-1, kcat 34.17 ± 4.167 s^-1, concentration(NAD+) 0.0024 M